Along the basal membrane of Sertoli cells
Organism: Homo sapiens
Source: UniProt tissue, tissue

Members (3):
1. ABCC10, ABCC3, ABCC6